Organism: Homo sapiens

Regulation collected from pathway and interaction resources:
- KITLG (Kit ligand) acts on [this gene product] [Cellinker; PMID 32589946]
- NTM (Neurotrimin) acts on [this gene product] [Cellinker; PMID 32589946]
- FOXP3 (Forkhead box protein P3) regulates transcription of [this gene product] [HTRIdb; PMID 20554955]
- MYCN (N-myc proto-oncogene protein) represses transcription of [this gene product] [ExTRI, NTNU.Curated, TRRUST, DoRothEA confidence D; PMID 21908575]
- PIAS2 (E3 SUMO-protein ligase PIAS2) represses transcription of [this gene product] [TRRUST; PMID 21908575]
- ZBTB17 (Zinc finger and BTB domain-containing protein 17) induces transcription of [this gene product] [ExTRI, NTNU.Curated; PMID 21908575]

Intercellular roles and location: adhesion, cell adhesion, cell surface, ecm, intracellular, plasma membrane, plasma membrane transmembrane, receptor, transmembrane, transmembrane predicted

Target: LRRN3
Identifier: Q9H3W5
Protein name: Leucine-rich repeat neuronal protein 3